CERS5 (Homo sapiens): relations recorded in PhosphoSitePlus

CERS5 has its phosphorylation controlled by CSNK2A1 [PMID 19651622, 24782546, 26887952].